Organism: Kluyveromyces lactis (strain ATCC 8585 / CBS 2359 / DSM 70799 / NBRC 1267 / NRRL Y-1140 / WM37) (Yeast) (Candida sphaerica)

Member: GPI mannosyltransferase 3, gene GPI10 (KLLA0E14762g), UniProt Q6CN76, EC 2.4.1.-
  Location: Endoplasmic reticulum membrane; Multi-pass membrane protein
  Function: Mannosyltransferase involved in glycosylphosphatidylinositol-anchor biosynthesis. Transfers the third mannose to Man2-GlcN-acyl-PI during GPI precursor assembly (By similarity).
Member: Glycosylphosphatidylinositol anchor biosynthesis protein 11, gene GPI11 (KLLA0C10252g), UniProt Q6CTT3
  Location: Endoplasmic reticulum membrane; Multi-pass membrane protein
  Function: Acts in the GPI biosynthetic pathway between GlcNAc-PI synthesis and GPI transfer to protein.
Member: GPI mannosyltransferase 1, gene GPI14 (KLLA0D09647g), UniProt Q6CRE7, EC 2.4.1.-
  Location: Endoplasmic reticulum membrane; Multi-pass membrane protein
  Function: Mannosyltransferase involved in glycosylphosphatidylinositol-anchor biosynthesis. Transfers the first alpha-1,4-mannose to GlcN-acyl-PI during GPI precursor assembly. Required for cell wall integrity (By similarity).
Member: GPI mannosyltransferase 2, gene GPI18 (KLLA0E17215g), UniProt Q6CMW6, EC 2.4.1.-
  Location: Endoplasmic reticulum membrane; Multi-pass membrane protein
  Function: Mannosyltransferase involved in glycosylphosphatidylinositol-anchor biosynthesis. Transfers the second mannose to the glycosylphosphatidylinositol during GPI precursor assembly (By similarity).
Member: GPI-anchored wall transfer protein 1, gene GWT1 (KLLA0F14278g), UniProt Q6CK18, EC 2.3.-.-
  Location: Endoplasmic reticulum membrane; Multi-pass membrane protein
  Function: Probable acetyltransferase, which acetylates the inositol ring of phosphatidylinositol during biosynthesis of GPI-anchor.
Member: GPI ethanolamine phosphate transferase 2, gene LAS21 (KLLA0F01705g), UniProt Q6CLN2, EC 2.-.-.-
  Location: Endoplasmic reticulum membrane; Multi-pass membrane protein
  Function: Ethanolamine phosphate transferase involved in glycosylphosphatidylinositol-anchor biosynthesis. Transfers ethanolamine phosphate to the GPI second mannose (By similarity).
Member: GPI ethanolamine phosphate transferase 1, gene MCD4 (KLLA0B07249g), UniProt Q6CW36, EC 2.-.-.-
  Location: Endoplasmic reticulum membrane; Multi-pass membrane protein
  Function: Ethanolamine phosphate transferase involved in glycosylphosphatidylinositol-anchor biosynthesis. Transfers ethanolamine phosphate to the first alpha-1,4-linked mannose of the glycosylphosphatidylinositol precursor of GPI-anchor (By similarity).
Member: Protein PBN1, gene PBN1 (KLLA0C00759g), UniProt Q6CV11
  Location: Endoplasmic reticulum membrane; Single-pass type III membrane protein
  Function: Required for proper folding and/or the stability of a subset of proteins in the endoplasmic reticulum. Component of glycosylphosphatidylinositol-mannosyltransferase 1 which transfers the first of the 4 mannoses in the GPI-anchor precursors during GPI-anchor biosynthesis. Probably acts by stabilizing the mannosyltransferase GPI14 (By similarity).
Member: GPI mannosyltransferase 4, gene SMP3 (KLLA0C06567g), UniProt Q6CU99, EC 2.4.1.-
  Location: Endoplasmic reticulum membrane; Multi-pass membrane protein
  Function: Alpha-1,2-mannosyltransferase involved in glycosylphosphatidylinositol-anchor biosynthesis. Transfers a fourth mannose to trimannosyl-GPIs during GPI precursor assembly. The presence of a fourth mannose in GPI is essential in fungi (By similarity).

Pathway: glycosylphosphatidylinositol-anchor biosynthesis (glycolipid biosynthesis) in Kluyveromyces lactis (strain ATCC 8585 / CBS 2359 / DSM 70799 / NBRC 1267 / NRRL Y-1140 / WM37) (Yeast) (Candida sphaerica).
